Arsenic Trioxide (part 1 of 26)
Homo sapiens, Comparative Toxicogenomics Database, MeSH D000077237

Arsenic Trioxide results in increased expression of mRNA:
- ABCA3, ABCA9, ABCC5, ABHD1, ABLIM1, ACO1, ACTL6B, ADAM29, ADAMDEC1, ADAR, ADH1A, AFTPH, AHSA2P, AKAP13, AKAP3, AKAP8L, AKAP9, ALAS2, ALDH3A2, ALX4, ANGPT2, ANKIB1, ANKRD11, ANP32B, ANP32D, AP3S1, APBB1IP, APP, ARF1, ARFIP1, ARHGAP21, ARHGAP5, ARHGDIB, ARMC8, ARNT2, ARRDC3, ASAH1, ASL, ASPM, ASXL2, ATP5IF1, ATP5ME, ATP6V1A, ATP6V1G1, AVIL, BASP1, BBS9, BCHE, BCL2L14, BCL7A, BFAR, BMPR2, BRCA1, BTF3, BTG2, C1R, CACNA2D1, CACNB2, CACNG3, CACNG5, CAMK2G, CANX, CAPZA2, CASK, CASKIN2, CATSPER4, CCDC47, CCNG2, CCT8, CD177, CD22, CD74, CD86, CDC42, CDH23, CEBPA, CEBPZ, CELSR1, CENPC, CEP55, CEP70, CFAP36, CGA, CHIA, CHKA, CHML, CHRNA6, CKM, CLK1, CLK3, CLK4, CLTA, CMTM6, CNNM2, CNOT6L, COG5, COL14A1, COL16A1, COPB1, COX4I1, COXFA4, CPEB1, CREM, CRY2, CSGALNACT1, CSNK1D, CSTA, CSTL1, CTNNB1, CUL2, CYP3A4, DACH2, DAPP1, DAZAP1, DAZAP2, DBN1, DBT, DCLRE1C, DCX, DESI2, DGKI, DIAPH3, DKK3, DNAH7, DNASE1L1, DOCK3, DOK5, DPYSL2, DSG4, DUOX2, DUSP8, DYRK2, E2F4, ECM1, ECPAS, EFNA1, EID1, EIF1AY, EIF3C, EIF3F, EIF3M, EIF5, ELMO1, ENOX2, ENPP2, EP300, EPSTI1, ESD, ESR1, ESRRG (PMID 20458559)
- ESX1, ETS2, F13A1, F5, FAM117B, FANCA, FBF1, FBXL4, FCGR3A, FCRL5, FGFR1OP2, FILIP1, FKBP11, FMN2, FNBP4, FTL, FTMT, FUCA1, FUT6, FUT7, GABARAPL2, GABRA1, GAK, GALNT18, GALNT3, GARNL3, GARS1, GDNF, GIGYF2, GJA8, GLO1, GLRX3, GLS, GOLGA2, GOT1, GOT2, GPR15, GPX4, GRB10, GRB2, GRIK4, GSDMA, GSTA3, GSTM1, HAVCR2, HBP1, HECA, HERC1, HIGD1A, HIPK1, HLA-C, HLA-DPA1, HMOX2, HNRNPA1, HNRNPH1, HNRNPH2, HNRNPR, HPCAL1, HPGD, HPS3, HSP90AA2P, HSP90AB1, HTN3, HUWE1, HYAL1, IARS1, IFITM3, IFRD1, TOR1AIP2, IK, IL19, IL1B, ING5, INPPL1, INTS6, ITGB2, ITIH1, ITM2B, ITPRID2, JPH2, KALRN, KAT2B, KAT6B, KCNG1, KCNK12, KCNMA1, KCTD6, KCTD9, KDM2A, KDM3A, KIF13B, KIF3A, UHMK1, KITLG, KLC3, KLF3, KLHDC1, KLHDC9, KLHL24, LAMA3, LAMTOR5, LATS2, LDHA, LGALS3, LGALS8, LIF, LMOD1, LMX1A, LRP4, LRRK1, LSM11, LTA, MAML1, MAN1A2, MAP1B, MAP4K3, MAPRE1, MARCHF4, MATN1, MBD4, MC1R, MC2R, MCM4, MCM5, MCOLN3, MCTS1, MEP1A, METTL27, MGP, MKNK1, MKRN2, MLLT10, MMD, MOCOS, MRPL24, MRPL30, MRPL57, MRPS30, MS4A6A, MTERF3, MTREX, MYCBP2, MYCN, MYH10, MYH6, MYL4, NACA, NAP1L1, NCEH1, NCKAP1 (PMID 20458559)
- NCOA4, NDC80, NDST1, NEDD1, NFKBIA, NGRN, NHSL3, NLGN1, COXFA4L3, NMT1, NMT2, NOL6, NOS2, NOS3, NPHS2, NPM1, NPY6RP, NRG3, NRIP3, NSA2, NSD2, NUAK2, NUSAP1, OLFML2A, OPALIN, OPCML, OR10A5, OR2M1P, OSBPL6, OSBPL8, OSGEPL1, P4HB, PABPC3, PAFAH1B3, PAICS, PALS1, PARP2, PAX5, PCBP2, PCF11, PDCD2, PDCD4, PDCD5, PDZD7, PGD, PGM1, PHF21A, PHKG2, PHLDB2, PIM1, PLA2G1B, PLAGL2, PLAU, PLIN2, PLSCR1, PMS2P5, PNMA1, PNPLA6, PNRC1, POLD3, POLDIP2, POLE4, POLR2A, POLR2J2, POPDC2, POU2F1, POU4F1, PPARGC1A, PPIA, PPIG, PPME1, PPP2CB, PPP6C, PRC1, PRDX1, PRG4, PRKCH, PRKD3, PRPS1, PRRG1, PSMA1, PSMA6, PSMB4, PSMD1, PSMD8, PTGES3, PTGR1, PUF60, PXK, PXMP2, PYGL, QKI, RAB13, RAB15, RAB1A, RAB2A, RAB21, RAB24, RAB33A, RAB5A, RAD17, RAD51D, RAD54B, RAF1, RALA, RALGAPA1, RALGPS1, RANBP9, RAP1B, RAP2C, RAPH1, RBM17, RBMX, RBPMS, REG1B, REPIN1, REST, RGCC, RGS11, RHOH, RHOQ, RHOT1, RNF13, RNF157, RNF167, RNF34, RPL10A, RPL14, RPL17, RPL21, RPL26, RPL3, RPL36A, RPL37, RPS25, RPS27A, RRAGD, RRAS, RSRP1, RTN4, S100A11, S100B, SACS, SAMD8, SARM1, SASH1, SAV1, SCAMP4, SCAND2P, SCGB1D2 (PMID 20458559)
- SDCBP, SEPTIN7, SERBP1, SERPINA6, SET, SEZ6, SFPQ, SHTN1, SIAE, SIGLEC7, SLA2, SLC11A1, SLC24A3, SLC2A1, SLC5A6, SLC60A2, SLC6A16, SLC6A8, SLC7A1, SLC7A14, SLC7A8, SMARCA2, SMARCA4, SMARCB1, SMC5, SMCHD1, SMPD3, SNRPE, SNRPF, SOD1, SPATA13, SPINT2, SPPL2A, SPTB, SPTLC2, SSBP1, ST13, ST3GAL2, STAR, STK24, STK38L, STRBP, STRN3, STYX, SUB1, SUMO2, SYK, SYNCRIP, TACC1, TAFA5, TAGAP, TALDO1, TANC2, TAT, TBC1D15, TBL1X, TCEA3, TCEAL9, TCF7L2, TCP1, TDRD7, TENM2, TENT2, TERF2IP, TEX261, THYN1, TINCR, TIPARP, TLE2, TLR3, TMEM97, TMLHE, TMPO, TNFRSF1A, TP53AIP1, TP53TG3, TPD52, TPD52L2, TPI1P2, TPM4, TPP1, TPT1, TRAF1, TRAPPC6B, TRERF1, TRIM26, TRIP12, TRPM3, TSC22D2, TSPAN3, TTC12, TTC7B, TUBA1B, TXNDC9, UBE2H, UBE3A, UBE4B, UBP1, UCHL5, UGDH, UGT1A6, UPF2, USP3, VAMP4, VANGL1, VAV3, VCPIP1, VDAC2, VGLL4, VLDLR, VWF, WAPL, WDFY2, WDR45, WDR77, WWOX, XAGE1B, XPNPEP1, YLPM1, YTHDC1, ZC3H7B, ZDHHC2, ZDHHC6, ZFAND5, ZMPSTE24, ZMYND8, ZNF283, ZNF333, ZNF429, ZNF516, ZNF525, ZNF554, ZNF600, ZNF714, ZRANB1, ZW10 (PMID 20458559)
- ABI2, ACAT1, ACOT9, ACTR3, ADAMTS1, AGR2, AHCY, AHCYL1, AKIRIN2, ALDH1B1, ANTXR1, ANXA1, AOPEP, ARL5B, ATP5F1C, B4GALNT1, BCR, BZW1, CAPG, CAV1, CFLAR, CHEK2, CIB1, CLEC2D, CLU, COX10, COX11, COX15, COX5A, CPT1A, CTNNAL1, CXCL5, CYC1, CYCS, DDIT4, DECR1, DEPDC1, DPAGT1, DPYD, DST, EGFR, ELP5, ENAH, EPB41L4B, ERCC8, ETFA, EZR, FABP5, FGF12, FH, FZD5, GART, GCC2, GPD2, GPI, GSK3B, GSPT1, GSTM3, GSTM4, HDAC4, HDAC8, HIBADH, HLA-E, HOPX, HSD17B6, HTRA2, HUS1, IL15, IL1A, IL22RA1, IMPDH2, JPT1, KAT8, KMT2C, LCP1, LIX1L, MALAT1, MAP2K1, MBNL2, MR1, MTAP, MTHFD1L, MYO5B, NAAA, NAV3, NCOA7, NDRG4, NDUFA10, NDUFA9, NDUFAB1, NDUFAF1, NDUFS1, NDUFS2, NEK1, NEK7, NES, NRG1, NSL1, OPN3, PAPSS2, PCCA, PDE4D, PDE8A, PDHA1, PDXDC1, PGK1, PLAC1, PLPP1, PMS2, POLD4, PPAT, PRDX3, PRKAR1A, PRRC1, PSME4, PTEN, PTPRE, RGPD5, RHOA, RMND1, SDHC, SEC24B, SERTAD2, SESN1, SHC1, SLC27A2, SLC2A3, SMS, SMYD3, SOD2, SRPX, STK17A, STXBP6, SULT1A1, SULT1A2, TAF1D, TDP1, TM4SF1, TMEM245, TNFRSF8, TNS4, TRAP1, UQCRC2, URI1, WWTR1, XRCC5, ZSCAN31 (PMID 22521957)
- ACAA2, AFAP1, ALG13, ANK3, ANKRD12, ATP8A1, BHLHE40, BLZF1, BPI, BRINP1, CACNA2D2, CAPN10, CAV2, CCDC102B, CCDC198, CCL15, CCL2, CCL23, CDC42BPA, CDC73, CELA2A, CHGB, CHI3L1, COBLL1, CREB5, CXCR2, CYBRD1, CYP3A43, DAZ4, DNAJB4, DNAJC9, ERC2, EXOG, FAM110B, FBLN5, FGR, FOXRED2, FYB1, GBA1, GIMAP6, GIT2, GNAL, GPM6A, GPR183, GRK4, GSTZ1, HK1, HTATIP2, ICAM3, ID1, IDS, IL12RB2, INPP5B, INSM1, IQCH, ITGA2B, ITGB7, JUND, KIAA0087, KIF21B, KLF5, KYNU, LAT, LGALS9, LSP1, LTC4S, MAN1A1, MAOA, MAP7, MARCHF2, MEAK7, N4BP1, NPAS1, NPTX2, NUDT18, OBSL1, PAFAH2, PAOX, PCSK5, PDE4DIP, PDLIM7, PECAM1, PEX3, PIGO, PIR, PLXNC1, PRG3, PRR16, PRSS1, PTGDR2, PTGFR, PURG, RAPGEF4, RASSF8, RERE, RNF144A, RNF24, RNF6, RRBP1, RUSF1, S100A9, SCGB2A2, SERPINB1, SH3GL2, SIGLEC6, SLC14A2, SLC5A12, SLC6A5, SLCO3A1, SOX30, SPICE1, STAP1, SUSD5, TCF4, TCIM, TNFSF13, TNFSF8, TRAF3IP2, TTC38, UBE2D1, UCP2, WDR82, ZNF37A, ZNF682 (PMID 15761015)
- APBB2, BAIAP2L1, BOD1L1, CARD16, CARD8-AS1, CAVIN2, CEBPD, CLCA2, CLDN1, CLIC2, DCBLD2, DHRS2, DHRSX, DNAI3, EDN1, FHL2, FNIP1, GABRB3, GPNMB, GPR87, HACD4, HAS3, HCLS1, HSPA4L, HSPB8, IFIT2, IL20RB, IL26, KCNU1, KDM7A, KIT, LIMS3, LINC00304, LINC00968, LY96, MAFF, MAP3K7CL, MPP4, MTCL3, MYOCD, NIPAL3, OR52K3P, PITPNC1, PTPRN2, RNLS, RORA, SCN2A, SEL1L3, SERPINE1, SLC22A15, SLC30A1, SLFN5, SRGN, STC2, SULT1C2, SULT1C4, TMEM106A, TMEM154, TNFRSF10B, ULBP2, VEGFC, VEPH1, ZBBX (PMID 26705709)
- ANKRD13C-DT, AOC3, ARFIP2, ASAH2, BCAT2, CHST5, CHTOP, COX6C, COX7B, CRACR2A, CRYAB, CSRP2, CXCL16, EGR1, EMD, ETV3, F2RL1, FAHD2A, FAP, G6PC3, GADD45B, GGH, GPC6, GPX7, GSPT2, H2AC20, HBEGF, HMBS, HSF2, IGF2, KIF27, LDLRAD1, LDOC1, MLLT11, MXD1, PARN, PHF1, PPP1R15A, PRDX5, PSMB3, PSPH, RAP1GDS1, RCL1, RCN3, RPS27, SLC25A4, SNRPB, TECR, TRAPPC4, TXN, UBE2B, UQCRH, VAMP1, ZBTB42, ZNF552 (PMID 25258189)
- ABCB4, ABHD3, ACTR3C, ACYP2, GPAT3, AMBP, ANKRD6, APLP2, ASS1, CAB39L, CACNA1E, CILK1, CTSB, DHRS7, EIF4E3, ESRP1, FBXO30, FERMT2, FNIP2, HOXB9, HRG, HSPA1L, INHBE, ITPR1, JAM2, KL, KLHL21, KLHL6, MAP1LC3B2, MPZ, NEO1, PDGFA, POPDC1, RANBP3L, SCNN1B, SERPINH1, SETD7, SIRPA, SLC38A6, SLC6A9, SPNS3, SQSTM1, TCF7, TSPYL2, TTC28, UBASH3A, UPP1, VWA5A, WDR19 (PMID 27829220)
- LILRB1, MIR100, MIR10A, MIR10B, MIR1-1, MIR122, MIR125A, MIR126, MIR128-1, MIR132, MIR133B, MIR140, MIR143, MIR144, MIR146A, MIR146B, MIR148A, MIR148B, MIR150, MIR155, MIR16-1, MIR17, MIR181C, MIR181D, MIR183, MIR184, MIR18A, MIR191, MIR193A, MIR193B, MIR19A, MIR200C, MIR203A, MIR20B, MIR21, MIR214, MIR215, MIR23B, MIR27A, MIR27B, MIR32, MIR335, MIR363, MIR378A, MIR96, MIR98, MIRLET7D, MIRLET7G (PMID 22072212)
- BAD, BCL10, BCL2L1, BCL2L11, CASP2, CCNF, CCNH, CD27, CD70, CDC34, CDC37, CDC7, CDK4, CDKN2C, CIDEA, CIDEB, CUL5, CXCL10, CYP1A1, CYP7B1, DFFA, DFFB, E2F2, EPHX2, ERCC4, FASLG, HSPH1, MCM2, MYD88, NBN, PTGS2, RAD50, TIMP3, TNFRSF10D, TNFRSF11A, TNFRSF11B, TNFRSF4, TNFSF15, TNFSF18, TNFSF9, TRAF3, TRAF4, TRAF5, TRAF6, XRCC3 (PMID 17530438)
- ATIC, ATP6V0B, BRAF, BRPF1, CASP8, CCND3, CDS1, FER, FOSL1, G0S2, HHIPL2, HRAS, IFNGR2, IKBKB, INHBB, INO80, ITGA6, JAK2, LAMB3, MAP2K3, MAPK13, MERTK, MTOR, NFKB2, PDGFRB, PHLPP1, POLD1, PSMA7, PSMB1, PSMC3, PSMC4, PSMD3, PSMD7, NECTIN1, RALBP1, RPS6KA4, RRP9, SART1, SERGEF, SMAD1, SMAD3, WRN (PMID 29633893)
- ASNS, BCL6, BIRC3, CARS1, CD84, CEBPB, DUSP10, EVI2A, FAM107B, FBXO32, GPT2, ID2, ISL2, MTHFD2, PELI1, PLCL1, RGS2, SESN2, SLC3A2, SLC43A1, SRXN1, STAM2, TM6SF1, TMEM267, TRIB3, UCP1, XAF1 (PMID 24356939)
- ABCG2, AKAP12, ANXA2, CCNB2, CDKN3, DKK1, GLA, H4C3, HMGA1, HMGN2, ITGB3BP, MXRA7, NUP107, PPIH, PTTG1, RACGAP1, RFC2, RNASEH2A, SMC4, TNFAIP3, TNFAIP8, TRIP13, TYMS, UBE2C, ZWINT (PMID 17547211)
- ADM, AKR1C3, C1QB, CCL18, CXCL2, HTRA3, MT1A, MT1B, MT1F, MT1JP, MT1M, MELTF, NFIA, NKD2, NUPR1, PLPP3, PPBP, RGL1, SECTM1, SELENOP, SLC40A1, SLC7A11, ZZZ3 (PMID 19128835)
- ALAS1, BLVRB, CRIM1, CTSA, CYB5R3, DYNC1H1, GCLM, HMOX1, ME1, MT1E, MT1G, MT1H, MT1HL1, MT1L, MT1X, SCPEP1, SLC48A1, TRIM16, TRMT1, UCHL1, WDR12 (PMID 15725085)
- ACOT4, CD28, CRAT, CTLA4, H4C16, HAL, IL10, IL2RA, PDK3, PSAT1, RUNX3, STAT5A, SUSD4, TLR8, USP7 (PMID 34108876)
- ALOX5AP, CHST6, CLC, CSF2RB, CYBA, DEFA1, DEFA4, DYRK1B, EPX, FANCC, GRAMD2B, KCNH2, NCF1, NEU3, S100A8 (PMID 15070760)
- AP1S1, BAX, CDV3, CLIC4, CLTB, FGFR1, FHL1, FN1, GSR, MAPK1, MYO6, PTBP3, SEPTIN11, SEPTIN6 (PMID 17258074)
- AKR1B1, ATF3, CAPN2, CD55, CEP295NL, FABP3, FLNC, IL18, TUSC3, USP17L15, USP17L27, USP17L28, ZNF114 (PMID 36801614)
- AGPAT4, AKR1C2, C22orf42, GLT6D1, IGFL1, IL1R2, KLHDC8A, NQO2, PCSK1, STRAP, TMEM70, ZFP36L1 (PMID 21461292)
- ARL6IP1, MT-ATP6, CEP57, FTH1, HMGB2, MRPS16, MT-ND4, NIFK, PTRH2, RPL23, RPS15A, SRSF5 (PMID 14703492)
- BMF, CTH, DNAJA1, DNAJB1, DNAJB2, DNAJB6, GCLC, HSPA1B, HSPD1, NQO1, PMAIP1, SHMT1 (PMID 19417148)
- CCND1, CDC20, CDC23, CDC25A, CDC6, CDK1, E2F3, MDM2, PKMYT1, RAD9A, UHRF1 (PMID 20862710)
- AUTS2, CMIP, FAT1, FBLN1, FN3KRP, GPC1, GRN, HCFC1, PFAS, PRAMEF13 (PMID 25555879)
- ACTB, CASP4, CASP6, DCC, HSP90AA1, RASGRF1, WT1, YWHAZ (PMID 11940349)
- ATG12, ATG5, ATG7, ATP6V0D1, LAMP1, MAP1LC3B, TFEB, UVRAG (PMID 29307831)
- BBC3, BIK, CASP1, CASP5, LTB, NLRP1, PYCARD, TNFRSF1B (PMID 24345465)
- DDIT3, FOS, GADD45A, GSTA1, HSPA4, HSPA5, MT2A (PMID 11678611)
- ACTG2, EIF4G1, GLUL, KEAP1, LAPTM5, PSMD11 (PMID 15894607)
- AQP10, AQP3, AQP4, SLC2A2, SLC2A5, SLCO2B1 (PMID 22214486)
- CD24, NANOG, POU5F1, PROM1, SOX2 (PMID 29396848)
- CDKN2D, ERBB4, MYC, NFKBIB, RXRA (PMID 19769630)
- ATF6, EIF2AK3, ERN1, PPP3CA (PMID 17963750)
- BTG1, SGK1, ZBTB1, ZFYVE16 (PMID 18231732)
- BTK, CD14, FOXO1, IGF1R (PMID 23911876)
- CALD1, CPE, F2R, IL11 (PMID 22535156)
- DLC1, DNMT1, DNMT3A, DNMT3B (PMID 25534098)
- MIR107, MIR15B, MIR223, MIR342 (PMID 22967415)
- MIR210, MIR24-1, MIR29A, MIR30A (PMID 21175813)
- ACSL1, ARPP19, ATAD2 (PMID 29266867)
- ACTA2, ADIPOQ, SMAD2 (PMID 32240679)
- BCL2A1, CD52, PRKCB (PMID 10673743)
- CAPZB, PSMB6, SPTAN1 (PMID 12852829)
- CDH1, GSTP1, RASSF1 (PMID 16613325)
- EDEM1, JUN, JUNB (PMID 23883479)
- HRK, NLRP12, TICAM2 (PMID 20471514)
- ICAM1, PTX3, VCAM1 (PMID 27750169)
- LCN2, TP73, WNK2 (PMID 19763917)
- MICA, MICB, ULBP1 (PMID 18463537)
- NTRK1, NTRK2, NTRK3 (PMID 29898774)
- ABCB1, ABCC2 (PMID 21945491)
- ABCC1, GET3 (PMID 27736728)
- AS3MT, NLRP3 (PMID 35226250)
- ATM, ATR (PMID 29274334)
- BCL2, PAWR (PMID 16966277)
- BDKRB2, NR4A1 (PMID 37969188)
- BNIP3, BNIP3L (PMID 15592527)
- CASP12, XBP1 (PMID 22959511)
- CCNB1, PCNA (PMID 12783709)
- CDKN1A, TP53 (PMID 10850458)
- CHAC1, GPR18 (PMID 23824090)
- FAS, NME1 (PMID 12478894)
- GREB1, TFF1 (PMID 22558281)
- HGF, IGF1 (PMID 18414637)
- HSPA1A, HSPB1 (PMID 18081892)
- KRT6A, S100A10 (PMID 15949261)
- TERF1, TERF2 (PMID 15904916)
- TGFB1, TNF (PMID 12859871)
- ABCA1 (PMID 25424538)
- BECN1 (PMID 22519831)
- BIRC5 (PMID 15587394)
- CASP10 (PMID 12388546)
- CASP3 (PMID 15979894)
- CBR1 (PMID 22719067)
- CCL7 (PMID 19828696)
- CCNE1 (PMID 29159499)
- CD38 (PMID 31307525)
- CDKN1B (PMID 19236751)
- CDKN1C (PMID 34413873)
- CDKN2A (PMID 12864950)
- CDKN2B (PMID 11877046)
- CTSS (PMID 19101991)
- CXCL8 (PMID 21777978)
- DAPK2 (PMID 28978663)
- E2F1 (PMID 20016248)
- EGF (PMID 26238599)
- EIF2A (PMID 19176121)
- FADD (PMID 34953944)
- FOXM1 (PMID 23255470)
- FOXO3 (PMID 31539632)
- FOXP3 (PMID 29950232)
- GDF15 (PMID 19036111)
- HOXA9 (PMID 22541086)
- HSPA6 (PMID 15978632)
- IRF1 (PMID 16914093)
- ITGAM (PMID 16468075)
- LINC-ROR (PMID 32017938)
- MEG3 (PMID 31003765)
- MIR222 (PMID 20857258)
- MIR23A (PMID 25395240)
- MIR491 (PMID 24680928)
- MMP13 (PMID 31734849)
- MMP9 (PMID 24956101)
- MYLK (PMID 32683294)
- NCF2 (PMID 22532027)
- NFE2L2 (PMID 30317545)
- NOTCH1 (PMID 29738779)
- NPY (PMID 11027660)
- PPARG (PMID 22684020)
- PPP3CB (PMID 20138156)
- PRAM1 (PMID 15637062)
- PTPN6 (PMID 19950550)
- PTPRC (PMID 25410152)
- RCHY1 (PMID 23271742)
- RETN (PMID 32929351)
- RIPK1 (PMID 37230480)
- SFRP1 (PMID 26966376)
- SOCS1 (PMID 18928596)
- STING1 (PMID 38684648)
- TERC (PMID 11714746)
- TGIF1 (PMID 21649584)
- TIMP1 (PMID 15962302)
- TNFRSF9 (PMID 16010437)
- TNFSF10 (PMID 20953137)
- TP53I11 (PMID 12883691)
- TRPM4 (PMID 31054354)
- VEGFA (PMID 12482858)

Arsenic Trioxide results in decreased expression of mRNA:
- ACYP1, ADAMTS15, ADAMTSL3, ADGRF5, ADGRG2, ADRA2A, AGPAT5, AGTR1, ALDH1A3, ALDH7A1, AMACR, AMOT, ANGPTL1, ANO3, AQP1, ASIC1, BNC2, BOC, C11orf87, C1QTNF4, C1QTNF7, C3orf80, C5orf58, CAPN6, CDH8, CDKN2C, CGNL1, CHODL, CHRDL1, CHRM3, CHST1, CLSPN, CNTN1, CNTN3, CORIN, CORO2A, CSPG5, CTDSP1, CTSC, CXCL14, DCN, DEPDC1, DIRAS3, DLEU2, DLX1, DNM3, DNM3OS, E2F8, ECSCR, EDNRB, EGFL6, EGR3, ELMOD1, ELOVL2, EMCN, EPYC, ERVMER34-1, EYA4, FABP7, RIPOR2, FGF10, FGF14, FMOD, FNDC1, FOXM1, FSTL5, GABRR1, GAP43, GAREM1, GAS1, GAS1RR, GCOM1, GPM6B, GPR37, GRIK3, H2BC9, H3C10, HEY2, H2AC6, H2BC8, HOPX, HOXA2, HOXA3, ITGA9, ITGBL1, KANK4, KCNIP4, KCNJ3, KCNK2, KCNN2, KCNS3, KLF2, KLHL14, KRT19, LAMP5, LDB2, LGI1, LGR5, LMF1, LRRC3B, LRRC7, LSAMP, MAMDC2, MAN1C1, MAP2K6, MATN2, MCM5, MCM7, MEGF6, MEIOC, MEOX1, MGP, MIR214, MIR503HG, MLIP, MMP13, MND1, MPPED2, MRAP2, NCAM2, NDP, NDST3, NFIA, NINJ2, NLGN1, NPTX2, NR4A2, NRTN, NRXN3, NTRK2, NTS, NXPH2, OGN, OLMALINC, OVOS2P, PAX9, PCDH20, PCOLCE2, PCSK9, PDE1A, PDE7B, PDZRN4, PLD5, PLK4, PLP1, PLPPR5, POSTN, PPP1R9A, PRR16, PTGFR (PMID 26705709)
- PTGS1, PTPRO, RAPGEF5, RASA4, RERG, RGCC, RIMBP2, RIMS1, RIMS2, RMDN2, RRM2, RSPO2, RSU1, S1PR5, SAPCD2, SCARA3, SCG2, SCN4B, SCN7A, SCUBE2, SEMA3A, SEMA6D, SEPTIN4, SERTM1, SGCD, SIX2, SLAIN1, SLC35G1, SORCS1, SOSTDC1, SOX1, SPACA6, SPATA6, SPC25, SPON1, SSBP2, SSTR2, ST8SIA4, STXBP6, SYT4, TCF19, TCF24, TENM1, TGFBR3, THBD, THEMIS, THSD7B, TJP2, TLCD2, TLE2, TLL2, TMEFF2, TMEM107, TMEM119, TMEM130, TMEM163, TMEM178A, TMEM18, TMPO, TMTC1, TMTC2, TRIL, UNC5D, VMO1, VSNL1, WDR76, WFDC1, WIF1, CCN4, ZBED5-AS1 (PMID 26705709)
- ABCC13, ABL1, ACKR1, ACTB, ACTG1, ACTN3, ADAMTS2, AFF4, AKT1, ANGPT1, ANKRD29, ARID1B, ASB5, ATF3, ATP2A2, B3GNT6, BCR, BOP1, CABIN1, CAD, CALR, CCDC86, CCN1, CCN4, CCNA2, CCND3, CDC34, CDK2, CHCHD7, CIITA, CLDN9, CLEC11A, CLTC, CNBP, COL1A2, COL6A3, CP, CWF19L1, CYB5R2, CYBB, CYP4F11, CCDC85B, DLX3, DUSP16, DUSP2, DUSP7, EGR1, ELAC2, EMP3, ENG, ERC1, ERRFI1, ETS1, ETV4, FGF7, FHOD1, FOS, FZD1, GGTLC2, GJB7, GLTP, GNRH2, GPN3, GPSM3, GRP, GSTT1, HES1, HPCA, HSP90B1, IER5L, IGF1, IGHG1, IL15, INHBA, INKA1, IRF1, IRS1, JUNB, KLF13, LFNG, LGALS1, LGI3, LIN7C, LRRC8B, LTC4S, MANF, MAPK3, MAPKAPK2, MARCHF3, MDM2, MDM4, MECOM, MERTK, MNT, MRPL42, MSR1, MTHFD1, MTMR2, MTX1, MYT1L, NECAB2, NFKB1, NKX3-2, NOLC1, NOVA1, NR2F2, NR2F6, NR4A1, NUAK1, OGG1, OLFML3, OSTC, PALM2AKAP2, PANX2, PCDH19, PCOLCE, PDE2A, PDGFA, PDLIM5, PER2, PGGT1B, PHLDA1, PIK3CA, PIK3R2, PKIB, PKMYT1, PLAT, PLCXD1, PLEKHG1, PMAIP1, POMT1, PPM1A, PPP2R5A, PRELP, PRMT1, PTGER2, PTPDC1, PZP, RAMP2, RBBP4, RBM23, RELB, RPL9, RPLP0, RRP9, RUNX2, SCARF2, SDF2L1, SELENOP, SEMA7A (PMID 20458559)
- SERINC1, SH3BGRL3, SLC25A28, SLC41A3, SLC9A1, SMAD6, SNAP47, SNAPC5, SNCA, SNORD22, SNUPN, SPIB, SPTBN4, SRC, SRF, ST3GAL2, SUGT1, TGOLN2, TIGD2, TIMELESS, TM4SF1, TM4SF4, TRIB2, TRMT61A, TSC22D1, TSPAN4, TUBG1, UHRF1, WDR19, WDR41, ZFP36, ZNF33B, ZNF70 (PMID 20458559)
- ACAT2, ADGRE5, ADRA2B, AIF1, ALOX5AP, APBB1, BAALC, BCL2A1, CAMP, CCL22, CCL3, CD164, CD52, CDC45, CHI3L1, CHIT1, CLDN14, COL8A2, COXFA4L3, CPE, CSRP2, DBN1, DIAPH1, EGR2, ELOVL5, FA2H, FBP1, FGL2, GALNT12, GLIPR1, GPC4, GREM1, HCST, HK3, HLA-A, HLA-E, HLA-H, HPGD, HPGDS, IARS1, IGSF6, IL1RN, IL27RA, KLF9, LAT2, LGALS2, LMO2, LPL, MATK, MEF2B, MMP12, MMP7, MYOF, NCAPH, NUMB, OLR1, OSCAR, PKD2L1, PLTP, PNP, PODXL, PSAT1, PSD3, QSOX1, RAC2, RASL10A, RNF128, S100A8, SDC1, SLC28A3, SLC39A13, SLC6A12, SPON2, SYNGR1, TACSTD2, TAMALIN, TAP1, TNFAIP6, TNFRSF12A, TNFSF14, TRIM41, VIT, VSIG4 (PMID 19128835)
- ADCY9, ANK3, AP3S1, ARMC9, ATP1B1, BCO1, CCNA1, CD1D, CD70, CD86, CMTM8, CNOT2, COLEC10, CRH, CSH1, CSPP1, CTNNA1, CTSH, CYLD, CYP39A1, EPB41L2, FGFR1, FGFR2, FNBP1L, FRK, GABBR2, H2BC14, HCG18, HCRTR1, HGF, ID2, IFI16, IFIH1, KAT6B, KCTD12, KITLG, KLF11, LHX6, MMP1, MMP28, MPL, MSC, N4BP2L1, NAB2, NAV3, ORC4, PDE4B, PDZD2, PHLDA2, PKNOX1, PLAUR, PLEKHO1, PXDN, RAB27B, RSL1D1, RYK, SATB2, SCAMP5, SCT, SDC4, SLC15A1, SLC44A1, SMAD1, SOX18, STAB1, STATH, SYN3, TFAP2C, TMEM158, TNFRSF1B, TNFRSF25, TP53I11, TRA2A, VNN1, XRCC6, ZNF334, ZNF771 (PMID 15761015)
- ANKRD11, APOE, BACE1, BDH1, CBX7, CD14, CDK11B, CERS4, CLDN11, CLSTN1, COL7A1, CPT1B, DAB2, DAB2IP, DENND2B, DGCR8, DLGAP4, DLX4, EHMT2, ENC1, ERCC2, FAM20C, FGF2, FOXO3, GABRE, GNA11, H1-0, H4C11, H4C12, H4C13, H4C3, H4C6, H4C8, HINFP, ICOSLG, IGF2BP2, IL4R, KCNK6, KIFC2, LRP1, LSR, MACROH2A2, MAU2, MBD3, MEX3D, MT1B, MT1F, MT1X, MT2A, NECTIN3, NKTR, NSD3, NT5E, PAPPA, PCM1, PLD3, PPP1R15A, PPP1R3D, PTPN1, PWWP3A, RAB15, RSF1, SCAF1, SECTM1, SFRP2, SLC26A10P, SSBP3, STRA6, SULF2, TNFRSF6B, TRA2B, TUBA8, VASH1, ZFPM2 (PMID 22521957)
- ACSS2, ACTR1B, ARHGAP18, ARID5B, BTN3A2, BTN3A3, BZW2, C5, CADM1, CBR4, CCR8, CHRNA6, CNTNAP1, COQ2, CRIPTOP5, CXCL10, DACT1, DLEU1, DNMBP, EDRF1, ETHE1, FDPS, FLRT3, GNE, GPR174, H6PD, HEATR5B, HMGCS1, HSD17B8, KIAA0319L, LGR4, LILRB1, MAD2L1, NCKIPSD, NUDT7, PAN2, PCYT2, PFKFB4, POFUT4, POLG2, R3HDM2, RPSA, SDR39U1, SLC39A10, SLC50A1, SPINK2, SQLE, TUBG2 (PMID 27829220)
- ALDOC, ARL4C, BACH2, BAMBI, BTBD2, BTBD3, CAV1, CAV2, CITED2, CLEC7A, CSRP3, CST3, DUSP4, EVL, FBXL7, GPRC5D, HILPDA, HLA-B, HLA-C, HLA-DRA, HLA-F, HLA-G, IGFBP7, ITM2A, LGMN, MSRB2, MYBL1, NREP, P4HA1, PAQR6, PRKCB, PSMB8, ROBO1, RPL18A, SERTAD2, SLC67A1, SOX4, SULF1, TENT5C, TXNIP, WSB2, ZFP36L1 (PMID 15725085)
- ADAMTS5, AKNA, CMKLR1, HAS2, HAUS6, HS3ST6, ITGA2, KRABD5, LCN1, MMP16, NETO2, NTSR1, OBP2B, PGGHG, PTPN21, SEPT5-GP1BB, SH2B3, SIGLEC5, SMAD2, SNAI2, SSX8P, STC1, TSHZ3, WNT16, ZC3H11A (PMID 25258189)
- ALDH1A1, AXIN2, C3, C4B, CD55, CFD, CFI, CUL1, DCLK1, FPR1, FRAT1, HOMER2, IMPA2, KLKB1, MTMR11, NFATC3, SERPINA1, SOD3, SUCLG2, TCF7L1, TSPAN14 (PMID 29633893)
- AKR1B1, ALDH6A1, ASNS, AZGP1, CFB, CIDEB, CLGN, CX3CL1, EPHX1, GPER1, HSD17B2, IFRD1, NUCB2, OS9, PGC, PGF, SLC1A2, SNHG32, ST6GALNAC4 (PMID 17547211)
- BAG1, CCNB1, CCND1, CXCL8, E2F5, IL1A, RPA3, SERPINE1, SUMO1, TFDP1, TNFRSF14, TNFRSF17, TNFRSF18, TNFSF10, TNFSF11, TRAF2, UGT1A9, XRCC4 (PMID 17530438)
- CCDC150, CLCC1, CSRP1, FGF1, GCNT3, GDA, HOXA5, MAK, MKNK1, MRC2, NT5C, NUP153, PHF12, PPP1R13B, PRKAR1B, SPPL2C, TOM1, ZNF19 (PMID 21461292)
- ATP2B1, CARS1, CKAP4, GABPB2, ITGB1, LAMC1, MCF2L, PI4KA, PPP1CB, RBMX, RGS2, RPL17, RPL7, SDC2, SYNJ2, TGFBR2 (PMID 12852829)
- CCR6, CXCR3, DFFB, FLCN, IL17A, MMP3, PBRM1, PTPN13, RIPK1, RORC, SLC45A4, SOCS1, UBR5 (PMID 34108876)
- DYNC1I2, ECD, INSIG1, METTL3, MSMO1, NBPF12, RAB7A, RPGR, SRSF4, STARD4, ZNRF3 (PMID 15894607)
- ADM, BRCA2, CCPG1, CEBPB, ICAM1, JUN, NFKBIB, NFKBIE, SPP1, TLR2 (PMID 20471514)
- BKGD, CTPS2, EIF4A2P4, ELP6, GPN1, H2BC5, HNRNPA1P7, OGFOD1, PAPSS1, VPS41 (PMID 25555879)
- ASS1, CYTL1, FSCN1, GJA1, HSPB1, IGFBP2, LHFPL6, MYO1B, PDE4A (PMID 15070760)
- DPP4, ITGA4, MYH10, MYLK, RAC1, RHOB, RHOC, RND3, ROCK1 (PMID 26238599)
- ATM, BCL2L1, BIRC3, IKBKB, IKBKG, KAT5, PTPN11, SIRT1 (PMID 19763917)
- ENO1, GAPDH, HK1, LDHA, PFKM, PGK1, PGM1, SLC2A1 (PMID 38160894)
- GPR17, HSPA5, PRXL2B, SEMA3G, SHISA2, TMCO6, TMEM177, ZNF628 (PMID 24356939)
- AR, CDKN1B, HIF1A, IGF1R, MET, SRD5A1, TNFRSF11A (PMID 19769630)
- FEN1, MCM3, MCM4, PCNA, POLE, POLE2, RFC3 (PMID 34413873)
- ABCG2, JAK1, LIF, NANOG, POU5F1 (PMID 33634982)
- BAK1, BAX, CCNH, NF2, RPL6 (PMID 11940349)
- EIF4B, EIF4G1, FASLG, IRAK1, YWHAH (PMID 23911876)
- MMP14, MMP2, MMP9, PLAU, TIMP2 (PMID 15962302)
- ACVRL1, EXOSC2, GABBR1, YES1 (PMID 18231732)
- ANPEP, ATP5F1A, MT-ATP6, TPT1 (PMID 15949261)
- EGFR, SP1, SP3, SP4 (PMID 20435036)
- MIR149, MIR212, MIR34C, MIR372 (PMID 22072212)
- GLI1, GLI2, PTCH1 (PMID 23861973)
- HES5, HEY1, SOX2 (PMID 24685274)
- IL6, NFKBIA, TNF (PMID 12560223)
- MIR182, MIR183, MIR96 (PMID 29662624)
- MT1A, MT1E, MT3 (PMID 22555517)
- PAX6, PCSK5, SH3BGRL (PMID 37969188)
- ABCA1, SREBF1 (PMID 20339114)
- ABCC2, ABCC3 (PMID 22214486)
- ACTA2, COL1A1 (PMID 30317545)
- AFP, STAT3 (PMID 23382965)
- ALDH8A1, TSPOAP1 (PMID 25424538)
- CA9, CTSB (PMID 21969006)
- CCNF, CDKN1A (PMID 29159499)
- CD34, CD96 (PMID 31307525)
- CD44, VEGFC (PMID 19804631)
- CDC25C, CHEK1 (PMID 39903385)
- CDH2, PKM (PMID 31003765)
- CDX1, CDX2 (PMID 30748021)
- CEBPA, PPARA (PMID 21257625)
- CFLAR, XIAP (PMID 16174796)
- CNMD, CXCL9 (PMID 18414637)
- CXCR4, MIR520H (PMID 25047463)
- DNMT3A, DNMT3B (PMID 12667347)
- FLT4, LYVE1 (PMID 38275666)
- JAG2, PTEN (PMID 23497375)
- JAK3, TYK2 (PMID 24762999)
- KDR, PECAM1 (PMID 30014256)
- MTA1, MYCN (PMID 12478894)
- MYC, TERT (PMID 11714746)
- NOTCH1, RELA (PMID 22949821)
- SI, VIL1 (PMID 29355690)
- VEGFB, VEGFD (PMID 29699374)
- VIM, ZEB1 (PMID 30093655)
- ABCB1 (PMID 15979894)
- ABCC4 (PMID 19142964)
- ANXA2 (PMID 19642359)
- BCL2 (PMID 11775218)
- BIRC2 (PMID 31539632)
- BIRC5 (PMID 16638212)
- BSG (PMID 23232515)
- CASP3 (PMID 17956674)
- CAT (PMID 21308489)
- CCNE1 (PMID 19236751)
- CDC20 (PMID 29950208)
- CDH1 (PMID 23851143)
- CDK6 (PMID 29266867)
- CTNNB1 (PMID 18485479)
- CYP1A1 (PMID 35872050)
- DNMT1 (PMID 16613325)
- DUSP5 (PMID 20016248)
- EIF5A2 (PMID 30983542)
- ESR1 (PMID 15283693)
- EZH2 (PMID 30612216)
- F3 (PMID 10400422)
- GPX4 (PMID 38266058)
- HOXA9 (PMID 28961318)
- ID1 (PMID 31079498)
- IFNG (PMID 29159556)
- IL13 (PMID 19080345)
- IL1B (PMID 22535156)
- IL3RA (PMID 24791595)
- IRF7 (PMID 32642412)
- KIT (PMID 23815908)
- MAX (PMID 26046465)
- MCL1 (PMID 19549371)
- MIR155 (PMID 29260515)
- MIR19A (PMID 20857258)
- MIR376A1 (PMID 23373993)
- MKI67 (PMID 27318970)
- MLKL (PMID 37230480)
- NAMPT (PMID 28501332)
- NR1H2 (PMID 27622732)
- OCLN (PMID 32683294)
- PINX1 (PMID 22944098)
- PRDX3 (PMID 19408305)
- PROM1 (PMID 21788103)
- PTGS2 (PMID 19236750)
- RARB (PMID 10673743)
- SMAD3 (PMID 25196641)
- SNAI1 (PMID 25304214)
- STMN1 (PMID 20657188)
- TP53 (PMID 27825931)
- TXNRD1 (PMID 31205918)
- TYMS (PMID 20530422)
- USF2 (PMID 25436934)
- VEGFA (PMID 16928304)
- WT1 (PMID 16966277)
- YY1 (PMID 21792014)

Arsenic Trioxide results in decreased expression of protein:
- ADK, AGO2, ASNS, ATAD3A, ATP1B1, BANF1, CANX, CAVIN3, CNOT9, DAD1, DDX1, DDX21, DDX5, DNAJC10, DNAJC7, EEF1D, EIF5A, ERH, FLNB, G6PD, GRB2, HM13, HNRNPA2B1, HNRNPL, HSP90AB1, IGF2R, KRT14, KRT19, KRT27, KRT7, KRT71, KRT8, KRT85, LCP1, LRRC59, MSN, MYBBP1A, NDUFA12, NPC1, NSDHL, PCBP2, PFKP, PGAM5, PHF5A, PNP, PPP1CA, PRPS1, PSPH, RAC1, RALY, RBMX, RPL18, RPL22, RPL30, RPLP0, RPS25, RPS29, RPS6, RPS9, RRM2, SAR1A, SNRPA, SNU13, SRSF7, SRSF9, SSB, UAP1, XPOT, YKT6 (PMID 25419056)
- AARS1, ACO1, ACO2, ACY1, ADSS2, CFL1, CSTB, EEF2, EIF3G, EIF3I, FUBP1, GART, GLUD1, GMPS, GOT1, ISG15, LAP3, LDHB, LYPLA1, MIF, MRPS12, MTAP, NANS, NEDD8, PCK2, PDIA3, PPP1CB, PSMA5, PSMB8, PSMC2, PSME3, PSPC1, QTRT1, STMN1, TPM3, UBC, UBQLN1, UROD, WARS1, YWHAB, YWHAG, YWHAZ (PMID 19364129)
- A2M, AKT1, ALPP, CIAO1, CKB, DMXL1, DUS2, FN1, H2BC20P, JUN, PDCL3, PIN1, POLR2F, RAB2A, S100A4, SCO2, SPICE1, UBAP2L (PMID 30093655)
- ALDOA, EEF1A1, EEF1G, FBN2, G3BP2, HMOX1, MACF1, MAP2, MTR, MYO9B, MYOM1 (PMID 15894607)
- BAD, NFKB1, NFKB2, REL, RELA, RELB, STAT5A, STAT5B (PMID 18349030)
- ENO1, GAPDH, HK1, LDHA, PFKM, PGK1, PGM1, SLC2A1 (PMID 38160894)
- EPOR, GATA1, GYPA, TAL1 (PMID 16360329)
- FGFR1, MAPK1, MAPK3, SRC (PMID 27794399)
- PIK3C3, PIK3CA, PIK3CB, PIK3CG (PMID 34042274)
- ABCG2, GPC3, LIF (PMID 33634982)
- ANXA1, MYH9, UGDH (PMID 25258189)
- CCNA2, CCND1, CCNE1 (PMID 12480548)
- CDC25B, CDC25C, CDK6 (PMID 10850458)
- CXCR4, HIF1A, PPP2CA (PMID 25047463)
- EGFR, SP3, SP4 (PMID 20435036)
- IL17A, IL4, TGFB1 (PMID 29950232)
- ITGAM, ITGAX, TFRC (PMID 16174796)
- MMP14, PLAUR, TIMP2 (PMID 15962302)
- NANOG, POU5F1, SOX2 (PMID 38797699)
- RRM1, SKP2, TK1 (PMID 25174355)
- SNAI1, SNAI2, VIM (PMID 24680928)
- ABCA1, SREBF1 (PMID 20339114)
- AFP, STAT3 (PMID 23382965)
- BDNF, NTRK2 (PMID 16711005)
- CCNB1, MCL1 (PMID 12883267)
- CCR6, IL2 (PMID 34108876)
- CD44, MMP2 (PMID 15553829)
- CDH2, PKM (PMID 31003765)
- CDKN1C, MCM7 (PMID 34413873)
- CFLAR, XIAP (PMID 16105982)
- CLDN1, CLDN5 (PMID 28115242)
- FLT4, VEGFC (PMID 19099632)
- FTH1, GPX4 (PMID 36509116)
- GCLC, GCLM (PMID 25341331)
- JAK2, PML (PMID 11721366)
- KDR, PECAM1 (PMID 30014256)
- LYVE1, TEK (PMID 38275666)
- MYC, TERT (PMID 11714746)
- NFE2L2, NQO1 (PMID 22155346)
- TIMP1, TWIST1 (PMID 36400307)
- ABCB1 (PMID 14642128)
- ABCC1 (PMID 19100828)
- ABCC2 (PMID 21945491)
- ABL1 (PMID 10648417)
- ACTA2 (PMID 30317545)
- ACTB (PMID 20452446)
- AICDA (PMID 21570118)
- ANXA2 (PMID 19642359)
- ATF6 (PMID 23883479)
- B4GALT5 (PMID 18439752)
- BAX (PMID 16882451)
- BBC3 (PMID 20723298)
- BCL2 (PMID 10340400)
- BCL2L1 (PMID 11739184)
- BID (PMID 21418039)
- BIRC3 (PMID 27430728)
- BIRC5 (PMID 16328441)
- BSG (PMID 23232515)
- CASP3 (PMID 17956674)
- CASP9 (PMID 22963400)
- CAT (PMID 18588940)
- CAV1 (PMID 28521025)
- CCNF (PMID 29159499)
- CDC20 (PMID 29950208)
- CDH1 (PMID 29396848)
- CDH5 (PMID 39059093)
- CEBPA (PMID 19662097)
- CHEK1 (PMID 39903385)
- CHUK (PMID 22384180)
- COX4I1 (PMID 27318970)
- CTNNB1 (PMID 17512576)
- CYP1B1 (PMID 29876539)
- DAXX (PMID 19690170)
- DHX15 (PMID 29163777)
- DNMT1 (PMID 21687957)
- DNMT3A (PMID 22558281)
- E2F1 (PMID 24691991)
- ESR1 (PMID 12014631)
- EZH2 (PMID 30612216)
- F3 (PMID 10400422)
- GLI1 (PMID 25945059)
- HNRNPK (PMID 19747914)
- HOXA9 (PMID 28961318)
- IFNG (PMID 29159556)
- IKBKB (PMID 22988968)
- IL3RA (PMID 24791595)
- IRF7 (PMID 32642412)
- KCNH2 (PMID 22977528)
- KEAP1 (PMID 39152142)
- KLF9 (PMID 27561292)
- LAT2 (PMID 32587277)
- LGALS1 (PMID 21596116)
- MECOM (PMID 24944602)
- MEG3 (PMID 37424815)
- MKI67 (PMID 30091188)
- MMP9 (PMID 16624393)
- MTOR (PMID 25416439)
- MYCN (PMID 38130211)
- NAMPT (PMID 28501332)
- NLRC4 (PMID 35226250)
- NOS3 (PMID 17559834)
- NOTCH1 (PMID 22949821)
- NR1H2 (PMID 27622732)
- OCLN (PMID 32683294)
- PARP1 (PMID 19695276)
- PCNA (PMID 16029599)
- PHOX2B (PMID 35467087)
- PPARA (PMID 21257625)
- PPARG (PMID 30362509)
- PPARGC1A (PMID 38781725)
- PPM1D (PMID 21175813)
- PRDX3 (PMID 19408305)
- PROM1 (PMID 21788103)
- PTGS2 (PMID 19236750)
- RARA (PMID 23469683)
- SELP (PMID 11775254)
- SMAD3 (PMID 25196641)
- SP1 (PMID 17617380)
- SQSTM1 (PMID 29307831)
- TH (PMID 11027660)
- TOP2A (PMID 16884364)
- TP53 (PMID 29164574)
- TXNRD1 (PMID 31205918)
- TYMS (PMID 20530422)
- USF2 (PMID 25436934)
- VEGFA (PMID 17997939)
- WT1 (PMID 16966277)
- YY1 (PMID 21792014)

Arsenic Trioxide results in increased expression of protein:
- ACTR3, AGL, ALDH1A3, ARHGAP1, ARPC3, CAPNS1, NR1I4, CARM1, CLTC, COASY, COPB2, COPS6, DARS1, DDB1, DDX39B, DHTKD1, DPYSL3, DSP, EIF5, EML2, EML4, ESYT1, ETFA, ETFB, EWSR1, EZR, FASN, FBP1, FKBP2, FYCO1, GART, GLUD1, GMPS, GNAI3, HAT1, HSD17B4, HSPA2, IDH2, IFI16, IVL, KRT13, KTN1, LGALS3BP, MAP2K2, MARCKS, MCM2, MRPL17, MVP, NHERF1, NPTN, NUMA1, PAFAH1B1, PGM1, PGM2, PKM, PKP1, PMPCB, POLR2E, PPME1, PPP1CB, PRPS2, PSMD12, PSME2, RARS1, RNPEP, ROCK1, RPS21, RRAS2, RRM1, S100A2, S100A6, S100A8, S100A9, SAE1, SDHA, SDHB, SNRPD3, SPTBN1, SPTLC1, SRRT, SUCLG2, SWAP70, TCP1, TLN1, TRIM25, UBA1, UCHL3, YWHAB (PMID 25419056)
- BAD, CCT2, CCT3, CCT6A, COL1A1, CORO1A, ECH1, ECHS1, EIF4A3, GALE, GALK1, GANAB, HNRNPK, HSP90AB1, HSP90B1, HSPA8, HSPB1, MCM4, MCM6, MCM7, MX1, PRDX3, PRDX4, RUVBL1, TPT1 (PMID 19364129)
- ARMCX3, CLIC4, CSTB, DDR2, EPB41L1, FLNB, ITPR2, NIBAN1, PI4K2A, SLC30A1, SLC38A1, SLFN5, TANC1, TFRC (PMID 30093655)
- BCL2L2, BIRC7, CASP8, CD40, CD40LG, CYCS, HSPD1, IGF2, IGFBP3, IGFBP4, IGFBP5, TNFRSF10D (PMID 27430728)
- CD24, CDH2, NANOG, POU5F1, PROM1, SOX2, VIM (PMID 29396848)
- APAF1, ATF6B, GPR78, HMGB1, HNRNPH1, P2RY13 (PMID 25258189)
- MICA, MICB, ULBP1, ULBP2, ULBP3 (PMID 18463537)
- BAK1, CAPN1, CAPN2, HSPA5 (PMID 19695276)
- HOXC9, HOXD8, MAPT, NEFM (PMID 35467087)
- ABCC1, ABCC2, GET3 (PMID 27736728)
- ATF6, CALR, CANX (PMID 25107562)
- BBC3, MAPK8, MAPK9 (PMID 17374990)
